# PPP1CA
Organism: Homo sapiens

Complexes listed under this subunit:
- RB1, PPP1CA x2 [PDB; PDB:3n5u]
- PPP1CA x2, KNL1 x2 [PDB; PDB:6czo]
- PPP1CA x2, CDCA2 x2 [PDB; PDB:5ioh]
- PPP1CA x2, RRP1B x2 [PDB; PDB:7t0y]
- PPP1CA x4, PPP1R8 x4 [PDB; PDB:3v4y]
- PPP1CA x2, TP53BP2 x2 [PDB; PDB:6ghm]
- PPP1CC, PPP1CA, PPP1CB [KEGG-MEDICUS]
- PPP1R15A x2, PPP1CA x2 [PDB; PDB:4xpn]
- PPP1R11, PPP1CA, PPP1R7 [PDB; PDB:8u5g]
- HT_SC_Cluster95: PPP1CA, PPCDC [Compleat]
- PPP1CA x2, PPP1R7 x2 [PDB; PDB:6obn, PDB:6obp]
- PPP1CA x6, PHACTR1 x6 [PDB; PDB:6zee, PDB:6zef]
- PPP1CA x2, PPP1R3C x2 [PDB; PDB:7qm2, PDB:7qfb]
- PPP1R11 x2, PPP1CA x2 [PDB; PDB:8dwk, PDB:8dwl]
- myosin phosphatase: PPP1R12A, PPP1R12B, PPP1CA [SPIKE]
- PPP1CA-PPP1R13L complex: PPP1CA x2, PPP1R13L x2 [CORUM, PDB; PMID 21998301; PDB:6dcx]
- PNUTS-PP1 complex: PPP1CA x2, PPP1R10 x2 [CORUM, Compleat, PDB; PMID 12574161; PDB:8sw5]
- KCNQ1 macromolecular complex: PRKAR2A, PRKACA, KCNQ1, PPP1CA, AKAP9 [CORUM; PMID 11799244]
- Sds22p/Glc7p complex: PPP1CC, PPP1CA, PPP1CB, PPP1R7, DNAAF1, DRC3 [Compleat; PMID 10775415]
- PTW/PP1 phosphatase complex: PPP1R12A, TOX4, PPP1CC, PPP1CA, PPP1CB, WDR82, PPP1R10 [Compleat]
- PPP1CA x2 [PDB; PDB:3e7b, PDB:6obs, PDB:6obr, PDB:3e7a, PDB:6alz, PDB:4g9j, PDB:6obu, PDB:4mov]
- HT_DM_Cluster26: PPP1R11, VAMP1, PPP1CC, PPP1R2, PPP1CA, PPP1CB, PPP1R8, PPP1R7 [Compleat; PMID 22036573]
- Gac1p/Glc7p complex: PPP1R3D, PPP1CC, PPP1CA, PPP1CB, PPP1R3A, PPP1R3B, PPP1R3C [Compleat; PMID 11459182]
- protein phosphatase type 1 complex: PPP1CA, PPP1CB, PPP1R15B, PPP1R9B, SHOC2 [Compleat; PMID 16630891, 11278317]
- Bad-Gk-Wave1-Pkaca-Ppp1cc complex: PRKACA, PRKACG, PRKACB, GCK, PPP1CC, PPP1CA, WASF1, BAD [Compleat; PMID 12931191]
- SHOC2-HRAS-PPP1CA complex: HRAS, PPP1CA, SHOC2 [ComplexPortal; PMID 36175670, 35768504, 35831509, 14755292, 35830882]
- SHOC2-NRAS-PPP1CA complex: NRAS, PPP1CA, SHOC2 [ComplexPortal; PMID 36175670, 35768504, 35831509, 14755292, 35830882]
- SHOC2-KRAS-PPP1CA complex: KRAS, PPP1CA, SHOC2 [ComplexPortal; PMID 36175670, 35831509, 35768504, 14755292, 35830882, 28162770]
- KCNQ1 macromolecular complex: PRKAR2A, PRKACA, PRKACG, PRKACB, PRKAR2B, PPP1CC, KCNQ1, PPP1CA, PPP1CB, AKAP9 [Compleat; PMID 11799244]
- SHOC2-MRAS-PPP1CA complex: MRAS x2, PPP1CA x2, SHOC2 x2 [ComplexPortal, KEGG-MEDICUS, PDB; PMID 36175670, 14755292, 35830882, 35831509; PDB:7UPI, PDB:7TXH, PDB:7upi, PDB:7tvf, PDB:7TVF, PDB:7txh]
- mRNA cleavage and polyadenylation specificity factor complex: SSU72L3, SSU72L6, CPSF4L, CPSF4, PRB1, PPP1CC, PAPOLA, PPP1CA, PPP1CB, CPSF1, FIP1L1, WDR82, RBBP6, ZC3H3, SYMPK, PAPOLG, WDR33, SSU72, PAPOLB, CPSF2, CPSF3 [Compleat; PMID 12819204]
- Planar Cell Polarity pathway: DVL1, DVL2, MAP2K7, MYL12B, PPP1R12A, ARHGEF11, STRN, PRICKLE3, PPP1R12B, FZD6, FZD7, ROCK2, FMNL1, MAP4K4, WDPCP, FOS, JUN, MYL1, RHOC, MYL3, MYL4, MYL6B, RAC2, FOSL1, FOSL2, JUNB, JUND, ATF3, MYL12A, MYL9, MYH9, MYH10, MYH11, PPP1CC, MAPK8, MAPK9, ARHGDIA, ARHGDIB, FOSB, MAPK10, ATN1, MYL6, RAC3, RHOA, PPP1CA, PPP1CB, RHOB, RAC1, ARHGAP5, STRN3, DUSP8, ROCK1, FZD2, FAT4, DCHS2, PRICKLE2, MYH14, DAAM2, PPP1R27, MINK1, VANGL1, JDP2, ARHGEF1, DVL3, PPP1R16A, DCHS1, PRICKLE1, PPP1R16B, ARHGDIG, FUZ, DUSP16, PPP1R12C, CDH23, CELSR2, FZD3, STRN4, ARHGAP35, CELSR1, CELSR3, ARHGEF12, RERE, TNIK, INTU, VANGL2, FZD1, ANKRD6, DAAM1, DUSP10 [Compleat]